Formyl-coenzyme A transferase (frc, b2374, UniProt P69902); also called Formyl-CoA transferase

Organism: Escherichia coli K-12 MG1655
EC: 2.8.3.16
General function: Involved in catalytic activity
Specific function: Catalyzes the transfer of the CoA moiety from formyl-CoA to oxalate

Metabolites:
Formic acid; Formyl-CoA; Oxalic acid; Oxalyl-CoA

Gene Ontology:
Function: catalytic activity; CoA-transferase activity; formyl-CoA transferase activity; transferase activity; transferase activity, transferring sulfur-containing groups
Process: metabolic process

References:
PMID 9278503, PMID 12844490, PMID 16738553, PMID 9205837